MNXR110818: 8,9-EET hydrolase

Reaction: 8,9-epoxy-(5Z,11Z,14Z)-eicosatrienoate (MNXM6139) + H2O (WATER) = 8,9-dihydroxy-(5Z,11Z,14Z)-eicosatrienoate (MNXM8216)
Mass and charge balanced.
EC numbers: 3.3.2.10 (soluble epoxide hydrolase)

The same reaction in each source database:
- KEGG R07110 (8,9-EET hydrolase): 8,9-EET + H2O <=> 8,9-DHET
- MetaCyc RXN-23424: 8,9-EET + H2O => 8,9-DiHETrE
- Rhea 44048: 8,9-epoxy-(5Z,11Z,14Z)-eicosatrienoate + H2O = 8,9-dihydroxy-(5Z,11Z,14Z)-eicosatrienoate
- SABIO-RK 7613: H2O + 8,9-EET = 8,9-DHET
- ModelSEED rxn04913 (8,9-EET hydrolase; R07110): H2O + 8,9-EET = 8,9-DHET
- VMH HMR_0949: Water + 8,9-EET => 8,9-Dihydroxy-5Z,11Z,14Z-Eicosatrienoic Acid
